Pathway figure: Metabolic Profiling of the Protozoan Parasite Entamoeba invadens Revealed Activation of Unpredicted Pathway during Encystation
Paper: Metabolic Profiling of the Protozoan Parasite Entamoeba invadens Revealed Activation of Unpredicted Pathway during Encystation. Ghulam Jeelani, et al. PLoS One. 2012;7(5):e37740. PMC3360610, F4

Caption: (A) Metabolome and transcriptome data of the pathway involved in biosynthesis and catabolism of polyamines and related metabolites from arginine. The average concentrations of each metabolite (nmol/1×106 cells) at time intervals (0, 0.5, 2, 8, 24, 48 and 120 h) are shown. The enzymes are shown in yellow or blue in case where their transcript levels increased or decreased by >3 fold relative to time 0 h, respectively. Abbreviations are: GABA, γ-aminobutyric acid; AdoMet, S-Adenosyl methionine; dAdoMet, S-adenosylmethioninamine. Solid lines represent the steps catalyzed by the enzymes whose encoding genes are present in the genome, whereas dashed lines indicate those likely absent in the genome. Abbreviations are: MAO, monoamine oxidase; AdoMDC, S-adenosylmethionine decarboxylase; SPDS, spermidine synthase; SPS, spermine synthase; GAD, glutamate decarboxylase. Data are shown as means ± S.D. Statistical comparisons were made by Student's t test (* P<0.05, ** P<0.01). (B) Level of some biogenic amines and its precursors during encystation. X-axis represents time in hours, whereas Y-axis represents the concentration of metabolites in nmoles/1×106 cells. Data are represented as means ± S.D. Statistical comparisons were made by Student's t test (* P<0.05, ** P<0.01).
